1-alkyl-2-acyl-sn-glycero-3-phosphate phosphohydrolase
KEGG reaction R04162

## Equation
2-Acyl-1-alkyl-sn-glycero-3-phosphate + H2O <=> 1-Alkyl-2-acylglycerol + Orthophosphate

## Compounds
* H2O (C00001, H2O)
* Orthophosphate (C00009, H3PO4)
* 1-Alkyl-2-acylglycerol (C03201, C4H6O4R2)
* 2-Acyl-1-alkyl-sn-glycero-3-phosphate (C05977, C4H7O7PR2)

## Substrate-product pairs
* 1-Alkyl-2-acylglycerol / 2-Acyl-1-alkyl-sn-glycero-3-phosphate (RC00017)

## Pathways
* Ether lipid metabolism (map00565)
* Metabolic pathways (map01100)

## Enzymes
* phosphatidate phosphatase (EC 3.1.3.4)

## Orthologs
* phospholipid phosphatase (PLPP1_2_3, K01080): human PLPP1, PLPP2, PLPP3

## Cross-references
* RHEA: 36242
